Candidate Homo sapiens genes, from OCR of the figure and alias matching: METTL3, YTHDF2, AXIN2, CCND1, PTEN, BCL2, MAVS, EIF2A
Candidate Mus musculus genes, from OCR of the figure and alias matching: Mettl3, Ythdf2, Axin2, Ccnd1, Pten, Bcl2, Myc, Mavs, Eif2a

Caption: m6A RNA modification regulates hematopoietic system development. In the hematopoietic system, m6A methylation is essential for the proliferation and differentiation of hematopoietic stem/progenitor cells. Depletion of METTL3 promotes the formation of endogenous double-stranded RNAs (dsRNAs), which activates MDA5-RIG-I, PKR-eIF2α, and OAS-RNase L signaling pathways in hematopoietic stem/progenitor cells, resulting in hematopoietic development failure. YTHDF2 inhibits the Wnt signaling pathway by degrading the mRNA of ccnd1, c-Myc and Axin2, leading to reduced the proliferation and differentiation of hematopoietic stem/progenitor cells. METTL3 promotes the translation of c-Myc, PTEN, and BCL2 by increasing the methylation levels of reciprocal mRNAs, and promotes the proliferation of stem cells. METTL3 and YTHDF2 cooperate to inhibit the Notch signaling pathway in hematopoietic system
Paper: The role of m6A modification in the biological functions and diseases. Xiulin Jiang, et al. Signal Transduct Target Ther. 2021;6:74. PMC7897327, F2
Pathway figure: m6A RNA modification regulates hematopoietic system development
